A pathway in Mus musculus.

Interactions (the order is not curated; it follows the arrows of the diagram):
1. Choline -> betaine aldehyde (this step acts on Chdh)
2. betaine aldehyde -> Betaine (with Chdh)
3. Betaine -> DMG
4. Glycine -> Serine
5. Amino acid metabolism <-> L-Amino acid (dashed line)
6. L-Amino acid -> Cysteinyl-glycine (promoted by (GGT1, GGTLA1 (Ggt5)))
7. Cysteinyl-glycine -> L-Cysteine + Glycine (promoted by ANPEP)
8. L-Cysteine <-> Taurine and hypotaurine metabolism (dashed line)
9. Glutamate metabolism <-> L-Glutamate (dashed line)
10. L-Glutamate -> g-L-Glutamyl-L-cysteine (also taking part, side not shown in the drawing: L-Cysteine; promoted by (GCLM, GCLC))
11. g-L-Glutamyl-L-cysteine -> 5-Oxoproline (promoted by 2.3.2.4)
12. g-L-Glutamyl-L-cysteine -> L-Cysteine (promoted by 2.3.2.4)
13. g-L-Glutamyl-L-cysteine -> Glutathione (reduced) (also taking part, side not shown in the drawing: Glycine; promoted by GSS)
14. 5-Oxoproline -> L-Glutamate (promoted by Oplah)
15. Glutathione (reduced) -> L-Glutamate
16. Glutathione (reduced) -> (5-L-Glutamyl)-L-amino acid (promoted by (GGT1, GGTLA1 (Ggt5)))
17. Glutathione (reduced) -> Cysteinyl-glycine (promoted by (GGTLA1 (Ggt5), GGT1, 3.4.11.4))
18. (5-L-Glutamyl)-L-amino acid -> L-Amino acid + 5-Oxoproline (promoted by 2.3.2.4)
19. Cysteine metabolism -> L-Cysteine (dashed line)
20. Cyanoamino acid metabolism -> Glycine (dashed line)
21. (G6PD (G6pdx), 1.1.1.43, IDH1) -> GSR (also taking part, side not shown in the drawing: NADPH)
22. (G6PD (G6pdx), 1.1.1.43, IDH1) -> GSR (also taking part, side not shown in the drawing: NADP+)
23. (1.11.1.12, GPX1, 1.8.4.2, 1.8.4.4, 1.8.4.7, 1.8.3.3, 1.8.5.1, 2.8.1.3, 1.5.4.1, GPX2, 1.8.4.1, 1.8.4.3, GPX3, GPX4) -> Oxidized glutathione
24. (1.11.1.12, GPX1, 1.8.4.2, 1.8.4.4, 1.8.4.7, 1.8.3.3, 1.8.5.1, 2.8.1.3, 1.5.4.1, GPX2, 1.8.4.1, 1.8.4.3, GPX3, GPX4) -> Glutathione (reduced)
25. Oxidized glutathione -> Glutathione (reduced) (promoted by GSR)
26. Methionine -> S-Adenosylmethionine (with (MAT2B, MAT1A))
27. S-Adenosylmethionine -> S-adenosylhomocysteine (with (DNMT1, DNMT3a, DNMT3b))
28. S-adenosylhomocysteine -> Homocysteine (with (KIAA0828 (Ahcyl2), AHCY))
29. Homocysteine -> Methionine (with (MTRR, MTR))
30. Homocysteine -> cystathionine (catalysed by CBS)
31. cystathionine -> L-Cysteine (catalysed by CTH)
32. Tetrahydrofolate -> 5,10-Methylene Tetrahydrofolate (with (AMT, SHMT1, SHMT2))
33. 5,10-Methylene Tetrahydrofolate is linked to 5-Methyl Tetrahydrofolate (with MTHFR)
34. 5-Methyl Tetrahydrofolate -> Tetrahydrofolate (with (MTRR, MTR))

Also drawn, without a connecting line: BHMT

Genes and proteins (31): Anpep, G6pdx, Ggt5, Gpx1, Bhmt, Dnmt1, Mtrr, Mthfr, Gclm, Gsr, Ggt1, Gss, Gclc, Amt, Ahcyl2, Mtr, Mat2b, Dnmt3a, Chdh, Gpx2, Dnmt3b, Mat1a, Oplah, Idh1, Ahcy, Shmt1, Gpx3, Shmt2, Gpx4, Cbs, Cth

Metabolites: 5-Methyl Tetrahydrofolate, Cysteinyl-glycine, Homocysteine, Oxidized glutathione, L-Amino acid, betaine aldehyde, Methionine, NADPH, S-adenosylhomocysteine, Betaine, L-Cysteine, NADP+, L-Glutamate, cystathionine, (5-L-Glutamyl)-L-amino acid, Glycine, Glutathione (reduced), Choline, Tetrahydrofolate, g-L-Glutamyl-L-cysteine, DMG, 5,10-Methylene Tetrahydrofolate, S-Adenosylmethionine, 5-Oxoproline

This is the pathway: Glutathione and one-carbon metabolism
Mus musculus pathway, WikiPathways WP730
Classified as: classic metabolic pathway; glutathione metabolic pathway; carbon fixation pathway

This pathway provides a combined view on the one-carbon and glutathione metabolism pathways.

Based on existing pathways:WP435,WP164

Diagram labels: vitamin B6; vitamin B2; g-Glutamyl Cycle; glutathione recycling; Glutathione utilization
Notes on components:
- GGT1: (5-L-Glutamyl)-L-amino acid
- AMT: KEGG database: One carbon pool by folate - Homo sapiens (human)
- KIAA0828 (Ahcyl2): KEGG Database Methionine metabolism - Homo sapiens (human)
- MAT2B: KEGG Database Methionine metabolism - Homo sapiens (human)
- DNMT3a: KEGG Database Methionine metabolism - Homo sapiens (human)
- DNMT3b: KEGG database: Methionine metabolism - Homo sapiens (human)
- MAT1A: KEGG Database Methionine metabolism - Homo sapiens (human)
- AHCY: KEGG Database Methionine metabolism - Homo sapiens (human)
- SHMT2: KEGG database: One carbon pool by folate - Homo sapiens (human)
Literature for components:
- 5-Methyl Tetrahydrofolate: PMID 17389618
- Homocysteine: PMID 17389618
- BHMT: PMID 17389618
- DNMT1: PMID 17389618
- Methionine: PMID 17389618
- S-adenosylhomocysteine: PMID 17389618
- Betaine: PMID 17389618
- MTRR: PMID 17389618
- MTHFR: PMID 17389618
- MTR: PMID 17389618
- Tetrahydrofolate: PMID 17389618
- DMG: PMID 17389618
- 5,10-Methylene Tetrahydrofolate: PMID 17389618
- S-Adenosylmethionine: PMID 17389618
- SHMT1: PMID 17389618
References:
- Hazra A et al. (2007) Twenty-four non-synonymous polymorphisms in the one-carbon metabolic pathway and riskof colorectal adenoma in the Nurses' Health Study. Carcinogenesis. PMID 17389618